Participants:
- 1-hexadecanoyl-2-(9Z,12Z-octadecadienoyl)-sn-glycero-3-phospho-(1'-sn-glycerol) [1-hexadecanoyl-2-(9Z,12Z-octadecadienoyl)-sn-glycero-3-phospho-(1'-sn-glycerol)(1−)]: CHEBI:72840; formula C40H74O10P, charge -1; SMILES CCCCC/C=C\C/C=C\CCCCCCCC(=O)O[C@H](COC(=O)CCCCCCCCCCCCCCC)COP(=O)([O-])OC[C@@H](O)CO
- 1-hexadecanoyl-sn-glycero-3-phosphocholine: CHEBI:72998; formula C24H50NO7P, charge 0; SMILES CCCCCCCCCCCCCCCC(=O)OC[C@@H](O)COP(=O)([O-])OCC[N+](C)(C)C
- 1-hexadecanoyl-sn-glycero-3-phospho-(1'-sn-glycerol) [1-hexadecanoyl-sn-glycero-3-phospho-(1'-sn-glycerol)(1−)]: CHEBI:75158; formula C22H44O9P, charge -1; SMILES CCCCCCCCCCCCCCCC(=O)OC[C@@H](O)COP(=O)([O-])OC[C@@H](O)CO
- 1-hexadecanoyl-2-(9Z,12Z-octadecadienoyl)-sn-glycero-3-phosphocholine: CHEBI:73002; formula C42H80NO8P, charge 0; SMILES CCCCC/C=C\C/C=C\CCCCCCCC(=O)O[C@H](COC(=O)CCCCCCCCCCCCCCC)COP(=O)([O-])OCC[N+](C)(C)C
Reaction SMILES (left to right): CCCCC/C=C\C/C=C\CCCCCCCC(=O)O[C@H](COC(=O)CCCCCCCCCCCCCCC)COP(=O)([O-])OC[C@@H](O)CO.CCCCCCCCCCCCCCCC(=O)OC[C@@H](O)COP(=O)([O-])OCC[N+](C)(C)C>>CCCCCCCCCCCCCCCC(=O)OC[C@@H](O)COP(=O)([O-])OC[C@@H](O)CO.CCCCC/C=C\C/C=C\CCCCCCCC(=O)O[C@H](COC(=O)CCCCCCCCCCCCCCC)COP(=O)([O-])OCC[N+](C)(C)C
Status: approved, chemically balanced.

Enzymes curated in Swiss-Prot (1 proteins, 1 organisms):
- Drosophila melanogaster (Fruit fly): Taz, Tafazzin (Q9V6G5; physiological direction left-to-right and right-to-left; experimental; PMID:19416660)

Literature: PMID:19416660

These participants make up RHEA:43828: 1-hexadecanoyl-2-(9Z,12Z-octadecadienoyl)-sn-glycero-3-phospho-(1'-sn-glycerol) + 1-hexadecanoyl-sn-glycero-3-phosphocholine = 1-hexadecanoyl-sn-glycero-3-phospho-(1'-sn-glycerol) + 1-hexadecanoyl-2-(9Z,12Z-octadecadienoyl)-sn-glycero-3-phosphocholine
Specific form of: a 1,2-diacyl-sn-glycero-3-phospho-(1'-sn-glycerol) + a 1-acyl-sn-glycero-3-phosphocholine = 1-acyl-sn-glycero-3-phospho-(1'-sn-glycerol) + a 1,2-diacyl-sn-glycero-3-phosphocholine (RHEA:67676)
